The INTAC complex mediates RNA polymerase II transcription initiation surveillance by catalyzing dephosphorylation of the C-terminal domain (CTD) of Pol II subunit POLR2A and degrading the exiting nascent RNA transcript (Human).
GO-CAM causal activity model. Organism: Homo sapiens.
Gene products: CDK7, INTS11, INTS6, NELFA, NELFB, NELFCD, NELFE, POLR2A, PPP2CA, PPP2R1A, SUPT4H1, SUPT5H

Steps, upstream to downstream:
1. RNA polymerase II CTD heptapeptide repeat S5 kinase activity, enabled by CDK7 [direct assay: PMID 26257281]
   input: POLR2A [PMID 26257281]
   occurs in: nucleus [PMID 10958787]
   part of: transcription initiation at RNA polymerase II promoter [PMID 26257281]
   directly positively regulates (+) step 3 (DSIF complex RNA polymerase inhibitor activity) [direct assay: PMID 26257281]; step 2 (NELF complex RNA polymerase inhibitor activity) [direct assay: PMID 26257281]
2. RNA polymerase inhibitor activity, enabled by NELF complex (made of NELFA, NELFB, NELFCD, NELFE) [direct assay: PMID 10199401]
   occurs in: nucleus [PMID 11150502]
   part of: transcription pausing by RNA polymerase II [PMID 10199401]
   is causally upstream of, positive effect (+) step 5 (INTS6 protein-macromolecule adaptor activity) [direct assay: PMID 10199401]; step 4 (INTS11 RNA endonuclease activity) [direct assay: PMID 10199401]
3. RNA polymerase inhibitor activity, enabled by DSIF complex (made of SUPT4H1, SUPT5H) [direct assay: PMID 9450929]
   occurs in: nucleus [PMID 10075709]
   part of: transcription pausing by RNA polymerase II [PMID 9450929]
   directly positively regulates (+) step 5 (INTS6 protein-macromolecule adaptor activity) [direct assay: PMID 9450929]
   is causally upstream of, positive effect (+) step 5 (INTS6 protein-macromolecule adaptor activity) [direct assay: PMID 9450929]; step 4 (INTS11 RNA endonuclease activity) [direct assay: PMID 9450929]
4. RNA endonuclease activity, enabled by INTS11 (part of INTAC complex) [direct assay: PMID 32697989]
   part of: RNA polymerase II transcription initiation surveillance [PMID 32697989]
   directly negatively regulates (-) step 10 (POLR2A DNA-directed RNA polymerase activity) [direct assay: PMID 32697989]
5. protein-macromolecule adaptor activity, enabled by INTS6 (part of INTAC complex) [direct assay: PMID 33243860]
   input: integrator complex [PMID 33243860]; PPP2CA [PMID 33243860]
   occurs in: chromatin [PMID 34004147]
   part of: RNA polymerase II transcription initiation surveillance [PMID 33243860]
   directly positively regulates (+) step 9 (PPP2CA RNA polymerase II CTD heptapeptide repeat S2 phosphatase activity) [direct assay: PMID 33243860]; step 8 (PPP2CA RNA polymerase II CTD heptapeptide repeat S5 phosphatase activity) [direct assay: PMID 33243860]; step 7 (PPP2CA RNA polymerase II CTD heptapeptide repeat S7 phosphatase activity) [direct assay: PMID 33243860]
6. protein phosphatase regulator activity, enabled by PPP2R1A [direct assay: PMID 33243860]
   occurs in: chromatin [PMID 33243860]
   part of: RNA polymerase II transcription initiation surveillance [PMID 33243860]
   directly positively regulates (+) step 9 (PPP2CA RNA polymerase II CTD heptapeptide repeat S2 phosphatase activity) [direct assay: PMID 33243860]; step 8 (PPP2CA RNA polymerase II CTD heptapeptide repeat S5 phosphatase activity) [direct assay: PMID 33243860]; step 7 (PPP2CA RNA polymerase II CTD heptapeptide repeat S7 phosphatase activity) [direct assay: PMID 33243860]
7. RNA polymerase II CTD heptapeptide repeat S7 phosphatase activity, enabled by PPP2CA (part of INTAC complex) [direct assay: PMID 33243860]
   input: POLR2A [PMID 33243860]
   occurs in: chromatin [PMID 33243860]
   part of: RNA polymerase II transcription initiation surveillance [PMID 33243860]
   directly negatively regulates (-) step 10 (POLR2A DNA-directed RNA polymerase activity) [direct assay: PMID 33243860]
8. RNA polymerase II CTD heptapeptide repeat S5 phosphatase activity, enabled by PPP2CA (part of INTAC complex) [direct assay: PMID 33243860]
   input: POLR2A [PMID 33243860]
   occurs in: chromatin [PMID 33243860]
   part of: RNA polymerase II transcription initiation surveillance [PMID 33243860]
   directly negatively regulates (-) step 10 (POLR2A DNA-directed RNA polymerase activity) [direct assay: PMID 33243860]
9. RNA polymerase II CTD heptapeptide repeat S2 phosphatase activity, enabled by PPP2CA (part of INTAC complex) [direct assay: PMID 33243860]
   input: POLR2A [PMID 33243860]
   occurs in: chromatin [PMID 33243860]
   part of: RNA polymerase II transcription initiation surveillance [PMID 33243860]
   directly negatively regulates (-) step 10 (POLR2A DNA-directed RNA polymerase activity) [direct assay: PMID 33243860]
10. DNA-directed RNA polymerase activity, enabled by POLR2A [direct assay: PMID 23748380, PMID 9852112]
   occurs in: chromosome [PMID 28076779]
   part of: transcription elongation by RNA polymerase II (part of transcription by RNA polymerase II) [PMID 9852112]